Curated chemical-gene interactions, Comparative Toxicogenomics Database
Organism: Homo sapiens

The compound results in increased expression of mRNA:
- CXCL8 (PMID 12208513)

The compound results in decreased degradation of protein:
- NFKBIA (PMID 18606398)

The compound results in increased expression of protein:
- RBPJ (PMID 22302987)

The compound results in decreased expression of mRNA:
- SCNN1G (PMID 15564131)

The compound results in increased methylation of promoter:
- SCNN1G (PMID 15564131)

Interactions in context:
- the compound inhibits the reaction [4(2'-aminoethyl)amino-1,8-dimethylimidazo(1,2-a)quinoxaline results in decreased secretion of APOB protein] (PMID 19342510)
- the compound inhibits the reaction [Glucosamine results in decreased expression of and results in decreased secretion of APOB protein] (PMID 19383982)
- the compound inhibits the reaction [lactacystin results in decreased expression of and results in decreased secretion of APOB protein] (PMID 19383982)
- the compound results in increased expression of and results in increased secretion of APOB protein (PMID 19383982)
- the compound inhibits the reaction [Immunologic Factors results in decreased expression of BIRC5 protein] (PMID 29974605)
- the compound promotes the reaction [Immunologic Factors results in increased expression of CASP7 protein modified form] (PMID 29974605)
- the compound inhibits the reaction [arsenite results in increased degradation of CCNB1 protein] (PMID 17373649)
- the compound inhibits the reaction [Resveratrol results in increased degradation of CCND1 protein] (PMID 11895924)
- the compound inhibits the reaction [Tretinoin results in increased degradation of and results in decreased expression of CCND1 protein] (PMID 16024653)
- the compound inhibits the reaction [Tretinoin results in increased degradation of and results in decreased expression of CCND3 protein] (PMID 16024653)
- the compound inhibits the reaction [Cadmium Chloride results in increased degradation of CDC20 protein] (PMID 20054826)
- the compound promotes the reaction [Cadmium Chloride results in increased ubiquitination of CDC20 protein] (PMID 20054826)
- the compound inhibits the reaction [Immunologic Factors results in decreased expression of CTNNB1 protein] (PMID 29974605)
- Acetylcysteine inhibits the reaction [the compound results in increased expression of CXCL8 mRNA] (PMID 12208513)
- Antimycin A inhibits the reaction [the compound results in increased expression of CXCL8 mRNA] (PMID 12208513)
- diphenyleneiodonium inhibits the reaction [the compound results in increased expression of CXCL8 mRNA] (PMID 12208513)
- Glutathione inhibits the reaction [the compound results in increased expression of CXCL8 mRNA] (PMID 12208513)
- Rotenone inhibits the reaction [the compound results in increased expression of CXCL8 mRNA] (PMID 12208513)
- the compound inhibits the reaction [Cadmium Chloride results in decreased expression of EIF4E protein] (PMID 15878868)
- the compound inhibits the reaction [Arsenic Trioxide results in decreased expression of GJA1 mRNA] (PMID 17559834)
- the compound inhibits the reaction [IL1B protein results in increased ubiquitination of NFKBIA protein] (PMID 17291458)
- the compound promotes the reaction [Tretinoin results in increased expression of ITGAM protein] (PMID 20945414)
- the compound inhibits the reaction [Immunologic Factors results in decreased expression of MYC protein] (PMID 29974605)
- the compound inhibits the reaction [4-(3-(1-adamantyl)-4-hydroxyphenyl)-3-chlorocinnamic acid results in increased degradation of and results in decreased expression of NFKBIA protein] (PMID 15930313)
- the compound inhibits the reaction [Curcumin inhibits the reaction [Mitomycin results in increased expression of RAD51 protein]] (PMID 21810436)
- the compound inhibits the reaction [[Mitomycin co-treated with Curcumin] results in decreased expression of RAD51 mRNA] (PMID 21810436)
- the compound inhibits the reaction [SGA 360 results in increased degradation of and results in decreased expression of SREBF1 protein] (PMID 31225620)
- the compound inhibits the reaction [[Fluorouracil co-treated with Cisplatin] results in decreased stability of TYMP protein] (PMID 21444628)
- the compound inhibits the reaction [tanespimycin inhibits the reaction [salinomycin results in increased expression of TYMP protein]] (PMID 30796972)
- the compound inhibits the reaction [[Fluorouracil co-treated with Cisplatin] results in decreased stability of TYMS protein] (PMID 21444628)

Effects on cell and tissue processes:
- the compound promotes the reaction [Immunologic Factors results in increased positive regulation of apoptotic process], in Lung, Cell Line, Tumor (PMID 29974605)
- the compound inhibits the reaction [Estradiol affects positive regulation of cell-matrix adhesion], in MCF-7 Cells (PMID 24440569)
- the compound inhibits the reaction [Fulvestrant affects positive regulation of cell-matrix adhesion], in MCF-7 Cells (PMID 24440569)

Compound: acetylleucyl-leucyl-norleucinal (MeSH C063261)
